Organism: Homo sapiens

Ligands in cell-cell communication lists:
hypocretin (orexin) neuropeptide precursor (HCRT): listed by Kirouac 2010

Receptor: HCRTR 1/2